avenacin A-2 biosynthesis (MetaCyc pathway; reactions matched in BKMS-react)

-  (EC 2.3.1): des-acyl avenacin A + benzoyl-beta-D-glucopyranose = avenacin A-2 + D-glucopyranose
   note: natural substrates, generic
   ids: MetaCyc RXN-15389
Gene names in square brackets are Swiss-Prot proteins with that EC number.